Protein: LATS1 (large tumor suppressor kinase 1)
Species: Homo sapiens
Database: PhosphoSitePlus regulatory sites
Protein type: EC 2.7.11.1; KINASE; Kinase, protein; Protein kinase, AGC; Protein kinase, Ser/Thr (non-receptor); Tumor suppressor
UniProt: O95835

Modified sites with a known effect (7):
- S464 phosphorylation: NIPVRSNsFNNPLGN | function: protein degradation | PMID 19927127
- K751 sumoylation: RNQVAHVkAERDILA | domain Pkinase | function: enzymatic activity, inhibited; phosphorylation | process: carcinogenesis, induced; cell growth, induced; apoptosis, inhibited; signaling pathway regulation | note: inhibition of Hippo signaling pathway, decrease in YAP and TAZ phosphorylation (Hippo pathway); Sumoylation of K751 destabilizes the phosphorylated T1079 resulting in a decrease of LATS1 enzymatic activity. | PMID 27847303
- K830 sumoylation: GFIHRDIkPDNILID | domain Pkinase | function: enzymatic activity, induced | process: transcription, induced | PMID 27847303
- K860 ubiquitylation: FRWTHDSkYYQSGDH | domain Pkinase | function: protein degradation; intracellular localization | process: carcinogenesis, induced; cell motility, induced; cell growth, induced; transcription, induced | note: PRAMEF2-induced nuclear localization of YAP which resulted in  induction of genes involved in key cancer-associated pathways. | PMID 34593639
- S872 phosphorylation: GDHPRQDsMDFSNEW | domain Pkinase | function: protein degradation; intracellular localization; phosphorylation | process: carcinogenesis, inhibited; signaling pathway regulation | note: induces phosphorylation, localization and degradation of YAP, inhibits YAP signaling mediated carcinogenesis | PMID 31239271
- S909 phosphorylation: HQRCLAHsLVGTPNY | domain Pkinase | function: protein degradation; intracellular localization; phosphorylation; enzymatic activity, induced | process: cell cycle regulation; carcinogenesis, induced; carcinogenesis, inhibited; apoptosis, induced; cell growth, inhibited; signaling pathway regulation; cell growth, induced; transcription, inhibited | PMID 15688006; 29934311; 31239271; 35307353; 35731019; 35882980; 36115593; 36475898; 36622276; 37319316
- T1079 phosphorylation: EHAFYEFtFRRFFDD | function: activity, induced; protein degradation; intracellular localization; enzymatic activity, inhibited; phosphorylation; enzymatic activity, induced | process: cell cycle regulation; carcinogenesis, inhibited; apoptosis, induced; cell growth, inhibited; transcription, induced; cell motility, inhibited; signaling pathway regulation; cell differentiation, induced; transcription, inhibited | PMID 15688006; 24362629; 27847303; 30800215; 31239271; 31792377; 33199845; 33630828; 34465890; 35307353; 35429439; 35804016; 36475898; 37319316; 38496413
